Curated chemical-gene interactions, Comparative Toxicogenomics Database
Organism: Rattus norvegicus

Effects on cell and tissue processes:
- [Selenium deficiency affects heterocycle metabolic process] which results in increased abundance of the compound, in Heart (PMID 38796086)
- [[Selenium deficiency co-treated with T-2 Toxin] affects heterocycle metabolic process] which results in increased abundance of the compound, in Heart (PMID 38796086)

Compound: Thiamine Monophosphate (MeSH D013833)
